Pathway: molybdopterin biosynthesis
Organism: Bacillus cereus (strain B4264)

Class: Cofactor biosynthesis

Member: Cyclic pyranopterin monophosphate synthase, gene moaC (BCB4264_A4835), UniProt B7H782, EC 4.6.1.17
  (8S)-3',8-cyclo-7,8-dihydroguanosine 5'-triphosphate = cyclic pyranopterin phosphate + diphosphate [RHEA:49580]
  Function: Catalyzes the conversion of (8S)-3',8-cyclo-7,8-dihydroguanosine 5'-triphosphate to cyclic pyranopterin monophosphate (cPMP).
  Evidence for the pathway: by sequence model
